Curated chemical-gene interactions, Comparative Toxicogenomics Database
Organism: Bos taurus

The compound results in decreased activity of protein:
- ACE (PMID 34352275)

Compound: Captopril (MeSH D002216)
